3-deoxy-D-manno-octulosonate biosynthesis in Azotobacter vinelandii (strain DJ / ATCC BAA-1303)

Class: Carbohydrate biosynthesis

Sub-pathway: 3-deoxy-D-manno-octulosonate from D-ribulose 5-phosphate
Step 2 of 3: 2-dehydro-3-deoxyphosphooctonate aldolase, gene kdsA (Avin_38800), UniProt C1DSS7, EC 2.5.1.55
  D-arabinose 5-phosphate + phosphoenolpyruvate + H2O = 3-deoxy-alpha-D-manno-2-octulosonate-8-phosphate + phosphate [RHEA:14053]
  Location: Cytoplasm
  Evidence for the pathway: by sequence model
